EC 4.1.1.113: trans-aconitate decarboxylase (BRENDA)
MetaCyc pathways: itaconate biosynthesis II

Protein in Ustilago maydis: TAD1 (A0A0U2UYC4) [Geiser 2016]
Natural substrates and products in Ustilago maydis: trans-aconitate -> itaconate + CO2 [Geiser 2016]
Substrates and products in Ustilago maydis: no substrate: cis-aconitate [Geiser 2016]
Function in Ustilago maydis: physiological function (gene deletion abolishes itaconate production) [Geiser 2016]
Localisation in Ustilago maydis: cytosol [Geiser 2016]; nucleus [Geiser 2016]
Cloning in Ustilago maydis: expression in Escherichia coli [Geiser 2016]
Names used in Ustilago maydis: TAD1 [Geiser 2016]; UMAG_05076 [Geiser 2016]

References:
[Geiser 2016] Geiser, E.; Przybilla, S.; Friedrich, A.; Buckel, W.; Wierckx, N.; Blank, L.; B๖lker, M. Ustilago maydis produces itaconic acid via the unusual intermediate trans-aconitate (2016), Microb. Biotechnol., 9, 116-126 .